Pathway figure: HIV-1 Capsid-Cyclophilin Interactions Determine Nuclear Import Pathway, Integration Targeting and Replication Efficiency
Paper: HIV-1 Capsid-Cyclophilin Interactions Determine Nuclear Import Pathway, Integration Targeting and Replication Efficiency. Torsten Schaller, et al. PLoS Pathog. 2011 Dec;7(12):e1002439. PMC3234246, F7

Caption: A, Wild type (WT) HIV-1 capsids are bound by cytoplasmic cyclophilin A (CypA) molecules that direct the capsid to use a specific nuclear entry pathway. The nuclear entry pathway involves CA binding to the cyclophilin domain of the cytoplasmic nuclear pore complex (NPC) component Nup358. Nup358 may mediate uncoating directly at the nuclear pore, liberating the pre-integration complex, which will interact with TRN-SR2 and the nuclear NPC component Nup153. B, Inhibition of CypA-CA interaction by the drug cyclosporine (Cs) or by substitution of CA residues that abolish CypA binding directs the virus into a less productive CypA-independent nuclear entry pathway that displays impaired dependence on Nup358 and Nup153. This route of nuclear entry results in virus integration preferences in areas of higher density of transcription units and associated features. C, HIV-1 capsid mutants that are less sensitive to Nup358, Nup153 or TRN-SR2 RNAi (HIV-1 CA N57A or N74D) enter the nucleus through a different pathway that directs their integration into genome areas of lower density of transcription units. D, Depletion of Nup358 by RNAi reduces viral nuclear entry via the Nup358-dependent pathway and the virus gains access via an Nup358-independent alternative pathway resulting in phenotypically similar integration site selection as observed for the CA mutants N74D or N57A. Alternative nuclear entry pathways disturb HIV-1 integration site selection, possibly contributing to sub-optimal replication of the virus in spreading infection assays.
